2-Hydroxymuconic semialdehyde (cpd00518) in ModelSEED biochemistry

formula C6H5O4, charge -1, mass 141.0; SMILES O=C/C=C/C=C(\O)C(=O)[O-]; InChIKey KGLCZTRXNNGESL-WFTYEQLWSA-M

Synonyms: (2Z,4E)-2-hydroxy-6-oxohexa-2,4-dienoate; 2-Hydroxymuconate semialdehyde; 2-Hydroxymuconate-6-semialdehyde; 2-hydroxymuconate semialdehyde; 2-hydroxymuconate-6-semialdehyde; HMS

KEGG C00682; MetaCyc HYDROXYMUCONATE-SALD; ChEBI 71198; BiGG 2hmcnsad

Formed in:
- O2 + Catechol => H+ + 2-Hydroxymuconic semialdehyde (rxn00587, EC 1.13.11.2)
- H+ + 3-Carboxy-2-hydroxymuconate semialdehyde => CO2 + 2-Hydroxymuconic semialdehyde (rxn01994)
- H+ + 5-Chloro-2-hydroxymuconic semialdehyde <=> Cl- + 2-Hydroxymuconic semialdehyde (rxn03795, EC 1.97.1.-)
- H+ + 2-hydroxy-5-carboxymuconate-6-semialdehyde => CO2 + 2-Hydroxymuconic semialdehyde (rxn21190)
- H+ + (2Z,4Z)-2-hydroxy-5-carboxymuconate-6-semialdehyde => CO2 + 2-Hydroxymuconic semialdehyde (rxn45480)
Consumed in:
- H2O + 2-Hydroxymuconic semialdehyde => Formate + H+ + Oxopent-4-enoate (rxn01896, EC 3.7.1.9)
- H2O + NAD + 2-Hydroxymuconic semialdehyde => NADH + 2 H+ + 2-Hydroxymuconate (rxn01993, EC 1.2.1.32, 1.2.1.85)
- H2O + 2-Hydroxymuconic semialdehyde => Formate + H+ + 2-keto-4-pentenoate (rxn18913, EC 3.7.1.9)
- H2O + NAD + 2-Hydroxymuconic semialdehyde => NADH + 2 H+ + (2Z,4E)-2-hydroxyhexa-2,4-dienedioate (rxn40789, EC 1.2.1.85)
- H2O + 2-Hydroxymuconic semialdehyde => Formate + H+ + (2Z)-2-hydroxypenta-2,4-dienoate (rxn41021, EC 3.7.1.9)